One subsystem of Salb-GEM, a genome-scale metabolic model of Streptomyces albus J1074: 1 reaction.
The model file names no subsystems; reactions are grouped by the subsystem or pathway that their identifiers have in BiGG, VMH, KEGG or MetaCyc, so a group may be only a fragment of its pathway.

1. 2-dehydro-3-deoxy-D-gluconate transport via proton symport, reversible
   H+ [extracellular] + 2-Dehydro-3-deoxy-D-gluconate [extracellular] <=> 2-Dehydro-3-deoxy-D-gluconate [cytoplasm] + H+ [cytoplasm]
   Note: Transport reactions without gene associations to test for growth in draft model

Subsystem: Secondary transporters